Pathway figure: Plant event in responses to T
Paper: Plant Defenses Against Tetranychus urticae: Mind the Gaps. M. Estrella Santamaria, et al. Plants (Basel). 2020 Apr;9(4):464. PMC7238223, Figure 2
Automatic matches of the figure's words to Homo sapiens gene names (unchecked): TET1, TET2, MAT1A, GPX7, TF

Caption: Plant event in responses to T. urticae infestation. Specific plant receptors (PRRs) recognize elicitors/effectors (HAMPs) derived from either the plant or the spider mite that induce alterations in the membrane potential (Vm), cytosolic Ca2+ influxes and ROS/RNS burst. Ca2+-sensing proteins, MPKs and phosphatases (APC21) participate in the defense transduction pathway. H2O2 content is highly regulated by ROS-related enzymes (BB22, AO, GSTU and CPX7). Besides, genes such as MATI, PP2A5 and others still unknown participate in the tight regulation of the hormonal crosstalk, mainly in the Jasmonic Acid/Salicylic Acid balance. All together plus some transcription factors (ABI4 and other unknown TFs) regulate the induction of the synthesis of a battery of defense molecules. Unknown genes, molecules, pathways and responses are indicated in red.
